Selectin ligand sialyl-Lewis x antigen drives metastasis of hormone-dependent breast cancers
Selectin ligand sialyl-Lewis x antigen drives metastasis of hormone-dependent breast cancers. Sylvain Julien, et al. Cancer Res. 2011 Dec 15;71(24):7683-7693. PMC6485480, F1

A: competition between sialyl-transferases creating short sialylated structures (black arrows) and elongating glycosyltransferases (white arrows). B and C: synthesis of sLex on lactosamine chain or glycolipid backbone. D: synthesis of linear chains of HS. Ser: serine, Thr: Threonine, SO4-: sulfate group.

Possible Homo sapiens genes, matched automatically to the figure's text: ST3GAL1, ST6GALNAC2, ST6GALNAC1, C1GALT1, GCNT3, GCNT4, GCNT1, FUT3, FUT9, FUT7, FUT6, FUT5, CHST2, CHST4, GCNT2, ST3GAL3, B4GALT1, FUT4, ST3GAL6, B3GNT5, B4GALT5, UGCG, HS6ST1, HS2ST1, NDST1, NDST3, NDST4, NDST2, HS3ST1, EXT2, EXT1, EXTL1, XYLT2, XYLT1, B3GAT1, B3GALT6, B4GALT7
Possible Mus musculus genes, matched automatically to the figure's text: St3gal1, St6galnac2, St6galnac1, C1galt1, Gcnt3, Gcnt4, Gcnt1, Fut9, Fut7, Chst2, Chst4, Gcnt2, St3gal3, B4galt1, Fut4, St3gal6, B3gnt5, B4galt5, Ugcg, Hs6st1, Hs2st1, Ndst1, Ndst3, Ndst4, Ndst2, 3B1, Hs3st1, Ext2, Ext1, Extl1, Xylt2, Xylt1, B3gat1, B3galt6, B4galt7
